MNXR165083: lipid-A-disaccharide synthase

Reaction: UDP + H(+) + lipid A disaccharide (P. putida) = lipid X (P. putida) + UDP-2-N-[(3R)-3-hydroxydodecanoyl]-3-O-[(3R)-3-hydroxydecanoyl]-alpha-D-glucosamine
Mass and charge balanced.
Compounds:
- UDP (MNXM1102128; chebi:58223), C9H11N2O12P2, charge -3, SMILES O=C1C=CN([C@@H]2O[C@H](COP(=O)([O-])OP(=O)([O-])[O-])[C@@H](O)[C@H]2O)C(=O)N1
- H(+) (MNXM1; mnx:PROTON), H, charge 1, SMILES [H+]
- lipid A disaccharide (P. putida) (MNXM819500; metacycM:CPD-22403), C56H103N2O20P, charge -2, SMILES CCCCCCCCC[C@@H](O)CC(=O)N[C@H]1[C@H](OC[C@H]2O[C@H](OP(=O)([O-])[O-])[C@H](NC(=O)C[C@H](O)CCCCCCCCC)[C@@H](OC(=O)C[C@H](O)CCCCCCC)[C@@H]2O)O[C@H](CO)[C@@H](O)[C@@H]1OC(=O)C[C@H](O)CCCCCCC
- lipid X (P. putida) (MNXM819501; metacycM:CPD-22404), C28H52NO12P, charge -2, SMILES CCCCCCCCC[C@@H](O)CC(=O)N[C@H]1[C@@H](OP(=O)([O-])[O-])O[C@H](CO)[C@@H](O)[C@@H]1OC(=O)C[C@H](O)CCCCCCC
- UDP-2-N-[(3R)-3-hydroxydodecanoyl]-3-O-[(3R)-3-hydroxydecanoyl]-alpha-D-glucosamine (MNXM819502; metacycM:CPD-22405), C37H63N3O20P2, charge -2, SMILES CCCCCCCCC[C@@H](O)CC(=O)N[C@H]1[C@@H](OP(=O)([O-])OP(=O)([O-])OC[C@H]2O[C@@H](N3C=CC(=O)NC3=O)[C@H](O)[C@@H]2O)O[C@H](CO)[C@@H](O)[C@@H]1OC(=O)C[C@H](O)CCCCCCC
EC numbers: 2.4.1.182 (lipid-A-disaccharide synthase)

The same reaction in each source database:
- MetaCyc RXN-20785: lipid X (P. putida) + UDP-2-N-[(3R)-3-hydroxydodecanoyl]-3-O-[(3R)-3-hydroxydecanoyl]-alpha-D-glucosamine => lipid A disaccharide (P. putida) + UDP + H+
